Coenzyme F0 biosynthesis in Methanosarcina barkeri (strain Fusaro / DSM 804)

Class: Cofactor biosynthesis

Member: 7,8-didemethyl-8-hydroxy-5-deazariboflavin synthase, gene cofG (Mbar_A3415), UniProt Q466A4, EC 4.3.1.32
  5-amino-5-(4-hydroxybenzyl)-6-(D-ribitylimino)-5,6-dihydrouracil + S-adenosyl-L-methionine = 7,8-didemethyl-8-hydroxy-5-deazariboflavin + 5'-deoxyadenosine + L-methionine + NH4(+) + H(+) [RHEA:55204]
  Cofactors: [4Fe-4S] cluster
  Function: Catalyzes the radical-mediated synthesis of 7,8-didemethyl-8-hydroxy-5-deazariboflavin from 5-amino-5-(4-hydroxybenzyl)-6-(D-ribitylimino)-5,6-dihydrouracil.
  Evidence for the pathway: by sequence model
Member: 5-amino-6-(D-ribitylamino)uracil--L-tyrosine 4-hydroxyphenyl transferase 1, gene cofH1 (Mbar_A3416), UniProt Q466A3, EC 2.5.1.147
  5-amino-6-(D-ribitylamino)uracil + L-tyrosine + S-adenosyl-L-methionine = 5-amino-5-(4-hydroxybenzyl)-6-(D-ribitylimino)-5,6-dihydrouracil + 2-iminoacetate + 5'-deoxyadenosine + L-methionine + H(+) [RHEA:55200]
  Cofactors: [4Fe-4S] cluster
  Evidence for the pathway: by sequence model
Member: 5-amino-6-(D-ribitylamino)uracil--L-tyrosine 4-hydroxyphenyl transferase 2, gene cofH2 (Mbar_A3417), UniProt Q466A2, EC 2.5.1.147
  5-amino-6-(D-ribitylamino)uracil + L-tyrosine + S-adenosyl-L-methionine = 5-amino-5-(4-hydroxybenzyl)-6-(D-ribitylimino)-5,6-dihydrouracil + 2-iminoacetate + 5'-deoxyadenosine + L-methionine + H(+) [RHEA:55200]
  Cofactors: [4Fe-4S] cluster
  Evidence for the pathway: by sequence model
